Reaction: CO2 (MNXM13) + (7R)-7-(4-carboxybutanamido)cephalosporanate (MNXM3402) + H2O (WATER) = (7R)-7-(5-carboxy-5-oxopentanamido)deacetylcephalosporanate (MNXM2752) + H2O2 (MNXM732620)
Mass and charge balanced.
Compounds:
- CO2 (MNXM13; chebi:16526), CO2, charge 0, SMILES O=C=O
- (7R)-7-(4-carboxybutanamido)cephalosporanate (MNXM3402; chebi:58693), C15H16N2O8S, charge -2, SMILES CC(=O)OCC1=C(C(=O)[O-])N2C(=O)[C@@H](NC(=O)CCCC(=O)[O-])[C@H]2SC1
- H2O (WATER; mnx:WATER), H2O, charge 0, SMILES [H]O[H]
- (7R)-7-(5-carboxy-5-oxopentanamido)deacetylcephalosporanate (MNXM2752; chebi:57536), C16H16N2O9S, charge -2, SMILES CC(=O)OCC1=C(C(=O)[O-])N2C(=O)[C@@H](NC(=O)CCCC(=O)C(=O)[O-])[C@H]2SC1
- H2O2 (MNXM732620; chebi:16240), H2O2, charge 0, SMILES [H]OO[H]

The same reaction in each source database:
- KEGG: (7R)-7-(5-Carboxy-5-oxopentanoyl)aminocephalosporinate + Hydrogen peroxide <=> (7R)-7-(4-Carboxybutanamido)cephalosporanate + CO2 + H2O
- ModelSEED: H2O2 + 7-(5-Carboxyl-5-oxopentanyl)aminocephalosporinate = H2O + CO2 + 7-Glutarylaminocephalosporanate

Names: R07401

Source identifiers: KEGG R07401, ModelSEED rxn05111
MetaNetX MNXR111050
